2,4,5,2',4',5'-hexachlorobiphenyl
Oncorhynchus mykiss, Comparative Toxicogenomics Database, MeSH C014024

2,4,5,2',4',5'-hexachlorobiphenyl results in increased expression of protein:
- CYP1A (PMID 9490328)

2,4,5,2',4',5'-hexachlorobiphenyl results in increased expression of mRNA:
- CYP1A1 (PMID 9490328)
